# canthaxanthin,reduced ferredoxin [iron-sulfur] cluster:oxygen 3-oxidoreductase
KEGG reaction R07568

## Equation
Canthaxanthin + 2 Reduced ferredoxin + H+ + Oxygen <=> Phoenicoxanthin + 2 Oxidized ferredoxin + H2O

## Compounds
- H2O (C00001, H2O)
- Oxygen (C00007, O2)
- H+ (C00080, H)
- Reduced ferredoxin (C00138)
- Oxidized ferredoxin (C00139)
- Canthaxanthin (C08583, C40H52O2)
- Phoenicoxanthin (C15967, C40H52O3)

## Substrate-product pairs
- Canthaxanthin / Phoenicoxanthin (RC00704)

## Pathways
- Carotenoid biosynthesis (map00906)
- Metabolic pathways (map01100)
- Biosynthesis of secondary metabolites (map01110)

## Modules
- Astaxanthin biosynthesis, beta-carotene => astaxanthin (M01044)

## Enzymes
- beta-carotene 3-hydroxylase (EC 1.14.15.24)

## Orthologs
- beta-carotene 3-hydroxylase (crtZ, K15746): Arabidopsis BETA-OHASE_1, BETA-OHASE_2
- beta-carotene 4-ketolase/3-hydroxylase (CRTS, ASY, K23037)

## Comment
- beta-carotene hydroxylase(crtZ)
